MNXR123066: reaction in the MetaNetX namespace

Reaction: trans-2-methyl-4-carboxylatomethylenebut-2-en-1,4-olide (MNXM14291) + H(+) (MNXM1) + chloride (MNXM735978) = 2-(2-chloro-2,5-dihydro-4-methyl-5-oxofuryl)acetate (MNXM14532)
Mass and charge balanced.

The same reaction in each source database:
- MetaCyc RXN-9904: 2-(2-chloro-4-methyl-5-oxofuran-2-yl)acetate => 2-methyl-trans-dienelactone + chloride + H+
- ModelSEED rxn41868: 3-chloro-5-methyl-muconolactone = H+ + Cl- + 2-methyl-trans-dienelactone
